# PAX2 (paired box 2)

Organism: Homo sapiens
Source: CollecTRI2
Regulator class: DNA-binding transcription factor
Content: signed links from curated resources and from text mining of abstracts (ExTRI2); counts in brackets are statements of an increase or a decrease

Activated targets (54):
- ABCB6 (ATP binding cassette subfamily B member 6 (LAN blood group)): ExTRI2; PMID 31622355
- ACTA1 (actin alpha 1, skeletal muscle): ExTRI2; PMID 30117015
- ACTG2 (actin gamma 2, smooth muscle): ExTRI2; PMID 21778682
- ADAM10 (ADAM metallopeptidase domain 10): ExTRI2, TRRUST, NTNU Curated (4 up, 0 down); PMID 21876729, 21880579, 30117015
- AQP1 (aquaporin 1 (Colton blood group)): ExTRI2; PMID 19037705
- AR (androgen receptor): ExTRI2 (3 up, 0 down); PMID 25132193
- ATOH1 (atonal bHLH transcription factor 1): ExTRI2; PMID 21146598
- AVPR2 (arginine vasopressin receptor 2): ExTRI2; PMID 33522413
- BCL2 (BCL2 apoptosis regulator): ExTRI2 (2 up, 0 down); PMID 21627862, 29270778
- BDNF (brain derived neurotrophic factor): ExTRI2 (3 up, 0 down); PMID 23950737, 34975728, 33841098
- CCND1 (cyclin D1): ExTRI2 (4 up, 0 down); PMID 23135283
- CD24 (CD24 molecule): ExTRI2; PMID 24710423
- CDK4 (cyclin dependent kinase 4): ExTRI2 (2 up, 0 down); PMID 35483529
- CDKN1B (cyclin dependent kinase inhibitor 1B): ExTRI2; PMID 24957663
- CTNND1 (catenin delta 1): ExTRI2 (2 up, 0 down); PMID 25156800
- EDN1 (endothelin 1): ExTRI2; PMID 29847776
- EDNRA (endothelin receptor type A): ExTRI2; PMID 29847776
- EN1 (engrailed homeobox 1): ExTRI2; PMID 7577673
- EN2 (engrailed homeobox 2): ExTRI2, NTNU Curated (3 up, 0 down); PMID 10640701, 21566742, 8625814
- EPHA2 (EPH receptor A2): ExTRI2 (3 up, 0 down); PMID 28855599
- FGF8 (fibroblast growth factor 8): ExTRI2; PMID 11704761
- FN1 (fibronectin 1): ExTRI2; PMID 23503776
- GCG (glucagon): ExTRI2, GEREDB, NTNU Curated (7 up, 0 down); PMID 15012626, 10938089, 11940591, 12351699
- GDNF (glial cell derived neurotrophic factor): ExTRI2, GOA, NTNU Curated (11 up, 0 down); PMID 11731455, 22552444, 16291795, 17785448, 17047028, 16018995, 14673635, 19184120
- HGF (hepatocyte growth factor): ExTRI2 (4 up, 0 down); PMID 26296757
- HPRT1 (hypoxanthine phosphoribosyltransferase 1): ExTRI2; PMID 37063434
- HTRA1 (HtrA serine peptidase 1): ExTRI2; PMID 26373819
- IL5 (interleukin 5): ExTRI2, CytReg (4 up, 0 down); PMID 25613757
- IMPDH2 (inosine monophosphate dehydrogenase 2): ExTRI2; PMID 37063434
- ITGA8 (integrin subunit alpha 8): ExTRI2; PMID 19037705
- LHX1 (LIM homeobox 1): ExTRI2; PMID 17314325
- LIF (LIF interleukin 6 family cytokine): ExTRI2; PMID 37961508
- MAPK1 (mitogen-activated protein kinase 1): ExTRI2; PMID 30144446
- MAPK14 (mitogen-activated protein kinase 14): ExTRI2; PMID 30144446
- MAPK8 (mitogen-activated protein kinase 8): ExTRI2; PMID 30144446
- MITF (melanocyte inducing transcription factor): ExTRI2, NTNU Curated (5 up, 0 down); PMID 12756174
- NAIP (NLR family apoptosis inhibitory protein): ExTRI2, NTNU Curated (2 up, 0 down); PMID 16735463
- NCAM1 (neural cell adhesion molecule 1): ExTRI2, TRRUST, GEREDB (2 up, 0 down); PMID 16406048, 19485921
- PAX5 (paired box 5): ExTRI2, TFactS, GEREDB; PMID 11704761, 17166926, 10662641
- PAX6 (paired box 6): ExTRI2, Pavlidis2021 (0 up, 2 down); PMID 11003833
- PCNA (proliferating cell nuclear antigen): ExTRI2; PMID 21627862
- RET (ret proto-oncogene): ExTRI2, GEREDB, NTNU Curated (6 up, 0 down); PMID 17047028
- ROBO3 (roundabout guidance receptor 3): NTNU Curated (2 up, 0 down); PMID 12200151
- RUNX2 (RUNX family transcription factor 2): ExTRI2 (2 up, 0 down); PMID 30144446
- SFRP2 (secreted frizzled related protein 2): ExTRI2, TFactS; PMID 14561758
- SHH (sonic hedgehog signaling molecule): ExTRI2; PMID 24957663
- SIX2 (SIX homeobox 2): ExTRI2 (2 up, 0 down); PMID 17785448, 20299358
- TBX1 (T-box transcription factor 1): ExTRI2 (3 up, 0 down); PMID 25106525
- TGM4 (transglutaminase 4): ExTRI2; PMID 21594883
- WNT1 (Wnt family member 1): ExTRI2, GEREDB (2 up, 0 down); PMID 7586754, 7577673, 9636087
- WNT4 (Wnt family member 4): ExTRI2, NTNU Curated (11 up, 0 down); PMID 16368682, 31216173, 16899557
- WNT5A (Wnt family member 5A): ExTRI2, NTNU Curated (2 up, 0 down); PMID 19048125, 35703178, 37612272
- WT1 (WT1 transcription factor): ExTRI2, TRRUST, SIGNOR, GEREDB, NTNU Curated, DoRothEA_A (19 up, 3 down); PMID 9178767, 16631587, 19342968, 9916932, 8760285, 9336463, 14531904, 14645201 and 3 more
- ZBP1 (Z-DNA binding protein 1): ExTRI2; PMID 29339104

Repressed targets (30):
- BAX (BCL2 associated X, apoptosis regulator): ExTRI2; PMID 31328459
- CASP3 (caspase 3): ExTRI2; PMID 15623552
- CDH1 (cadherin 1): ExTRI2 (1 up, 4 down); PMID 9459485, 23503776, 27324546, 21778682
- CTNNB1 (catenin beta 1): ExTRI2 (1 up, 1 down); PMID 34162567
- DEFB1 (defensin beta 1): ExTRI2, NTNU Curated (0 up, 4 down); PMID 19118900, 23966757, 17868871
- ERBB2 (erb-b2 receptor tyrosine kinase 2): ExTRI2, TRRUST, NTNU Curated (0 up, 7 down); PMID 10991938, 19005469, 32843722, 22168360
- ESR1 (estrogen receptor 1): ExTRI2; PMID 37961508
- EYA1 (EYA transcriptional coactivator and phosphatase 1): ExTRI2; PMID 12783782
- G0S2 (G0/G1 switch 2): ExTRI2; PMID 23502471
- GAPDH (glyceraldehyde-3-phosphate dehydrogenase): ExTRI2; PMID 9459485
- GREM1 (gremlin 1, DAN family BMP antagonist): ExTRI2; PMID 23502471
- HHIP (hedgehog interacting protein): ExTRI2 (0 up, 2 down); PMID 24957663
- IGFBP2 (insulin like growth factor binding protein 2): ExTRI2; PMID 37786962
- ISL1 (ISL LIM homeobox 1): ExTRI2; PMID 25990412, 32219582
- KRT18 (keratin 18): ExTRI2; PMID 9459485
- L1CAM (L1 cell adhesion molecule): ExTRI2, TRRUST, NTNU Curated (0 up, 2 down); PMID 21880579
- LLGL1 (LLGL scribble cell polarity complex component 1): ExTRI2 (0 up, 2 down); PMID 27603780, 25050931
- MFN2 (mitofusin 2): ExTRI2; PMID 22292091
- MSMB (microseminoprotein beta): ExTRI2; PMID 21594883
- MYCN (MYCN proto-oncogene, bHLH transcription factor): ExTRI2 (1 up, 1 down); PMID 17357786, 24957663
- NEUROD1 (neuronal differentiation 1): ExTRI2; PMID 20661473
- NPHS1 (NPHS1 adhesion molecule, nephrin): ExTRI2, GEREDB, NTNU Curated (0 up, 3 down); PMID 16631587
- OSR1 (odd-skipped related transcription factor 1): ExTRI2; PMID 36506327
- PTEN (phosphatase and tensin homolog): ExTRI2; PMID 16436683
- PTGS2 (prostaglandin-endoperoxide synthase 2): ExTRI2 (1 up, 1 down); PMID 26373819
- SIX1 (SIX homeobox 1): ExTRI2, GEREDB; PMID 17035528, 12783782
- STK11 (serine/threonine kinase 11): ExTRI2; PMID 27896618
- TP53 (tumor protein p53): ExTRI2, TRRUST, GEREDB, DoRothEA_A (1 up, 6 down); PMID 8521821, 16320598, 26373819, 19118900
- VIM (vimentin): ExTRI2; PMID 9459485
- WFDC1 (WAP four-disulfide core domain 1): ExTRI2; PMID 23502471

Targets with no sign in the literature, given a positive sign by the database's default rules (24):
- CA9 (carbonic anhydrase 9): ExTRI2; PMID 21151099
- CAT (catalase): ExTRI2; PMID 7720589
- CD55 (CD55 molecule (Cromer blood group)): ExTRI2; PMID 29280536
- CDK1 (cyclin dependent kinase 1): ExTRI2; PMID 30405846
- CRHR1 (corticotropin releasing hormone receptor 1): TFactS
- DACH1 (dachshund family transcription factor 1): ExTRI2; PMID 11804780
- DAO (D-amino acid oxidase): ExTRI2; PMID 25500505
- DLG1 (discs large MAGUK scaffold protein 1): ExTRI2; PMID 24699546
- EMX2 (empty spiracles homeobox 2): ExTRI2; PMID 21731775
- FADD (Fas associated via death domain): ExTRI2; PMID 22357656
- FUT8 (fucosyltransferase 8): ExTRI2; PMID 27991925
- GAL (galanin and GMAP prepropeptide): ExTRI2; PMID 18634777
- GBX2 (gastrulation brain homeobox 2): NTNU Curated; PMID 17067785
- GGTA1 (glycoprotein alpha-galactosyltransferase 1 (inactive)): ExTRI2; PMID 18634777
- HIC1 (HIC ZBTB transcriptional repressor 1): ExTRI2; PMID 35357096
- IRF1 (interferon regulatory factor 1): ExTRI2; PMID 32843722
- NEUROG2 (neurogenin 2): ExTRI2; PMID 23515312
- NFAT5 (nuclear factor of activated T cells 5): ExTRI2; PMID 29847776
- NPY (neuropeptide Y): ExTRI2; PMID 18634777
- PAX8 (paired box 8): ExTRI2, GEREDB; PMID 17166926
- PDGFRA (platelet derived growth factor receptor alpha): ExTRI2; PMID 23756201
- PLAAT4 (phospholipase A and acyltransferase 4): GEREDB; PMID 12200151
- SLC14A2 (solute carrier family 14 member 2): ExTRI2; PMID 32381599
- STMN1 (stathmin 1): ExTRI2; PMID 27991925
